Analysis of different miRNAs families and their target genes implicated in the regulation of flower induction
The Critical Role of miRNAs in Regulation of Flowering Time and Flower Development. Saquib Waheed, et al. Genes (Basel). 2020 Mar;11(3):319. PMC7140873, F2

Analysis of different miRNAs families and their target genes implicated in the regulation of flower induction. The accumulation of miR156 subsequently declines with an increase in plant age, other factors such as sugar (HXK1) accumulation and the ambient temperature gradually repress miRNA156 expression, resulting in rising levels of SPL family genes. MiR172 expression is positively regulated by GI, that leads to the down-regulation of AP2-type floral repressors, miR172 is also regulated by ambient temperature. The miR159 is regulated by the GA pathway and in turn, miR159 regulates the MYB transcription factors. The DELLA protein represses the expression of miR159 and the SPL3/4/5 genes. The miR390-ARF3/4 module regulates floral transition indirectly by inducing the production of ta-siRNAs from the TAS3 locus, through putative control over SPL gene expression. The ambient temperature-induced miR399-PHO2 module and stress-induced miR169-NF-Y module regulate floral induction by regulating the expression of floral meristem identity genes. Overall, miRNAs can either promote or inhibit the expression of the FMI (floral meristem identity genes) and/or FPI (floral pathway integrator), thereby promoting or delaying the onset of flowering, respectively. AP2, APETALA2; ARF, AUXIN RESPONSE FACTOR; HXK1, hexokinase; GI, GIGANTEA; NF-Y, NUCLEAR FACTOR Y; GA, gibberellic acid; SPL, SQUAMOSA PROMOTER-BINDING PROTEIN-LIKE; PHO2, PHOSPHATE 2; ta-siRNA, trans-acting siRNA; TPS1, TREHALOSE-6-PHOSPHATE SYNTHASE1; PHO2, PHOSPHATE 2.

Text mining of the figure suggests these Homo sapiens genes: MYB, ARF3, ARF4
